Rex2013 - Genome scale metabolic model of D.shibae (iDsh827) (BioModels MODEL1308180000): genome-scale metabolic model of Dinoroseobacter shibae
Rex2013 - Genome scale metabolic model of D.shibae (iDsh827)
The aerobic anoxygenic phototroph Dinoroseobacter shibae DFL12T is a representative of an important group of marine bacteria called the Roseobacter clade. To gain insight into the versatile metabolism of this clade, the authors have taken a constraint-based approach and created this genome-scale metabolic model (iDsh827). This model is the first one to account for the energy demand of motility, the light-driven ATP generation and experimentally determined specific biomass composition.
This model is described in the article:
Swimming in light: a large-scale computational analysis of the metabolism of Dinoroseobacter shibae.
Rex R, Bill N, Schmidt-Hohagen K, Schomburg D.
PLoS Comput Biol. 2013;9(10):e1003224.
The Roseobacter clade is a ubiquitous group of marine α-proteobacteria. To gain insight into the versatile metabolism of this clade, we took a constraint-based approach and created a genome-scale metabolic model (iDsh827) of Dinoroseobacter shibae DFL12T. Our model is the first accounting for the energy demand of motility, the light-driven ATP generation and experimentally determined specific biomass composition. To cover a large variety of environmental conditions, as well as plasmid and single gene knock-out mutants, we simulated 391,560 different physiological states using flux balance analysis. We analyzed our results with regard to energy metabolism, validated them experimentally, and revealed a pronounced metabolic response to the availability of light. Furthermore, we introduced the energy demand of motility as an important parameter in genome-scale metabolic models. The results of our simulations also gave insight into the changing usage of the two degradation routes for dimethylsulfoniopropionate, an abundant compound in the ocean. A side product of dimethylsulfoniopropionate degradation is dimethyl sulfide, which seeds cloud formation and thus enhances the reflection of sunlight. By our exhaustive simulations, we were able to identify single-gene knock-out mutants, which show an increased production of dimethyl sulfide. In addition to the single-gene knock-out simulations we studied the effect of plasmid loss on the metabolism. Moreover, we explored the possible use

The model has 1488 reactions, 1681 metabolites and 0 genes. Metabolites by compartment: cytosol 1614, extra_organism 67.

Subsystems (reactions, genes):
- Reactions with no subsystem: 1422, 0
- Transport reactions: 66, 0

Biomass reaction Biomass-reaction_aerobic: 0.0384344 dTTP + 0.069979 dGTP + 0.0368244 dATP + 0.069991 dCTP + 0.0467303 ATP + 0.000194057 ADP + 0.0840706 GTP + 0.046105 UTP + 0.0831226 CTP + 0.229555 L-proline + 0.251341 L-aspartate + 0.11531 L-lysine + 0.277937 L-glutamate + 0.367107 glycine + 0.43326 L-leucine + 0.310848 L-valine + 0.129141 L-glutamine + 0.0823044 L-histidine + 0.0890866 L-tyrosine + 0.111697 L-methionine + 0.155828 L-phenylalanine + 0.205166 L-serine + 0.0978039 L-asparagine + 0.0589612 L-tryptophan + 0.0371889 L-cysteine + 0.206407 L-isoleucine + 0.237526 L-threonine + 0.292365 L-arginine + 0.548958 L-alanine + 0.000236366 GDP + 0.000129372 L-homocysteine + 0.000472032 L-citrulline + 0.00101982 D-fructose-6-phosphate + 0.000153847 D-ribose-5-phosphate + 0.000153847 D-xylulose-5-phosphate + 0.000374129 acetylphosphate + 6.57348e-05 guanine + 1.7133e-05 sn-glycerol-3-phosphate + 4.47556e-06 histidinol + 0.00013077 dihydroxyacetone_phosphate + 0.00021189 acetyl-CoA + 7.62244e-06 acetoacetyl-CoA + 0.00101982 beta-D-glucose-6-phosphate + 4.93011e-06 shikimate + 0.000493011 D-glycerate + 3.5315e-06 L-ornithine + 1.23777e-05 malonyl-CoA + 4.02101e-05 fumarate + 3.09093e-06 dAMP + 1.86015e-06 propanoyl-CoA + 1.82519e-07 deoxyguanosine + 0.000105945 2-deoxy-alpha-D-ribose_5-phosphate + 5.62942e-06 cis-aconitate + 0.000125875 CMP + 0.00131819 6-phospho-D-gluconate + 0.000154896 2-oxoglutarate + 9.82525e-05 AMP + 0.000402101 alpha-D-glucosamine-6-phosphate + 9.86022e-07 deoxyadenosine + 0.000132169 dTDP + 0.00101982 alpha-D-glucose_1-phosphate + 2.86366e-05 N-acetyl-alpha-D-glucosamine_1-phosphate + 0.000198953 succinate + 0.00531473 fructose-1,6-bisphosphate + 2.90911e-05 NADH + 0.000587417 (S)-malate + 0.000874133 UDP-alpha-D-glucose + 2.3182e-06 adenosine_5'-phosphosulfate + 7.27278e-07 NADP+ + 0.000479025 coenzyme_A + 0.000206295 N-carbamoyl-L-aspartate + 1.21679e-06 anthranilate + 4.2308e-05 NADPH + 9.51056e-05 IMP + 4.16087e-06 (S)-dihydroorotate + 8.28678e-06 GMP + 0.000891615 NAD+ + 6.43362e-05 S-adenosyl-L-methionine + 4.58046e-08 adenosine + 0.00323079 UDP-alpha-N-acetyl-D-glucosamine + 9.02105e-05 5-phospho-alpha-D-ribose_1-diphosphate + 1.82519e-05 4-hydroxybenzoate + 3.13988e-05 keto-phenylpyruvate + 6.43362e-05 phosphoenolpyruvate + 1.77274e-05 dGMP + 0.000538466 3-phospho-D-glycerate + 6.049e-05 FAD + 8.14692e-05 succinyl-CoA + 1.87764e-05 FMN + 0.000625879 UDP + 5.1399e-07 adenine + 1.514e-05 N-acetyl-L-ornithine + 5.66438e-07 guanosine + 6.64341e-06 riboflavin + 0.00068532 citrate + 2.90332 PHB + 0.010512 Kdo2-lipid_A + 0.113109 O-antigen + 0.00542908 a peptidoglycan with D,D cross-links (meso-diaminopimelate containing) + 0.000903981 bacteriochlorophyll_a + 0.179754 phosphatidylglycerol + 0.000144714 thiamin_diphosphate + 0.000144714 tetrahydrofolate + 0.000144714 methoxyneurosporene + 0.000144714 putrescine + 0.000144714 biotin + 0.000144714 coenzyme_B12 + 0.000144714 protoheme_IX + 0.000144714 ubiquinol-10 + 0.000144714 siroheme + 0.000144714 5,10-methylenetetrahydrofolate + 0.000144714 pyridoxal_5'-phosphate + 0.000144714 10-formyl-tetrahydrofolate => 0.464701 diphosphate + 4.19817 H2O + Biomass_Dshibae

Biomass reaction Biomass-reaction_anaerobic: 0.0384661 dTTP + 0.0700367 dGTP + 0.0368548 dATP + 0.0700488 dCTP + 0.0467688 ATP + 0.000194218 ADP + 0.0841399 GTP + 0.046143 UTP + 0.0831912 CTP + 0.229744 L-proline + 0.251548 L-aspartate + 0.115405 L-lysine + 0.278166 L-glutamate + 0.36741 glycine + 0.433617 L-leucine + 0.311104 L-valine + 0.129247 L-glutamine + 0.0823723 L-histidine + 0.0891601 L-tyrosine + 0.111789 L-methionine + 0.155957 L-phenylalanine + 0.205335 L-serine + 0.0978846 L-asparagine + 0.0590098 L-tryptophan + 0.0372196 L-cysteine + 0.206577 L-isoleucine + 0.237722 L-threonine + 0.292606 L-arginine + 0.549411 L-alanine + 0.00023656 GDP + 0.000129478 L-homocysteine + 0.000472421 L-citrulline + 0.00102066 D-fructose-6-phosphate + 0.000153974 D-ribose-5-phosphate + 0.000153974 D-xylulose-5-phosphate + 0.000374437 acetylphosphate + 6.5789e-05 guanine + 1.71471e-05 sn-glycerol-3-phosphate + 4.47925e-06 histidinol + 0.000130878 dihydroxyacetone_phosphate + 0.000212065 acetyl-CoA + 7.62872e-06 acetoacetyl-CoA + 0.00102066 beta-D-glucose-6-phosphate + 4.93417e-06 shikimate + 0.000493417 D-glycerate + 3.53441e-06 L-ornithine + 1.23879e-05 malonyl-CoA + 4.02433e-05 fumarate + 3.09348e-06 dAMP + 1.86169e-06 propanoyl-CoA + 1.82669e-07 deoxyguanosine + 0.000106032 2-deoxy-alpha-D-ribose_5-phosphate + 5.63406e-06 cis-aconitate + 0.000125979 CMP + 0.00131928 6-phospho-D-gluconate + 0.000155024 2-oxoglutarate + 9.83336e-05 AMP + 0.000402433 alpha-D-glucosamine-6-phosphate + 9.86835e-07 deoxyadenosine + 0.000132278 dTDP + 0.00102066 alpha-D-glucose_1-phosphate + 2.86602e-05 N-acetyl-alpha-D-glucosamine_1-phosphate + 0.000199117 succinate + 0.00531911 fructose-1,6-bisphosphate + 2.91151e-05 NADH + 0.000587902 (S)-malate + 0.000874854 UDP-alpha-D-glucose + 2.32011e-06 adenosine_5'-phosphosulfate + 7.27878e-07 NADP+ + 0.00047942 coenzyme_A + 0.000206465 N-carbamoyl-L-aspartate + 1.2178e-06 anthranilate + 4.23429e-05 NADPH + 9.51841e-05 IMP + 4.1643e-06 (S)-dihydroorotate + 8.29361e-06 GMP + 0.000892351 NAD+ + 6.43892e-05 S-adenosyl-L-methionine + 4.58423e-08 adenosine + 0.00323346 UDP-alpha-N-acetyl-D-glucosamine + 9.02849e-05 5-phospho-alpha-D-ribose_1-diphosphate + 1.82669e-05 4-hydroxybenzoate + 3.14247e-05 keto-phenylpyruvate + 6.43892e-05 phosphoenolpyruvate + 1.7742e-05 dGMP + 0.00053891 3-phospho-D-glycerate + 6.05399e-05 FAD + 8.15364e-05 succinyl-CoA + 1.87919e-05 FMN + 0.000626395 UDP + 5.14414e-07 adenine + 1.51525e-05 N-acetyl-L-ornithine + 5.66905e-07 guanosine + 6.64889e-06 riboflavin + 0.000685885 citrate + 2.90571 PHB + 0.0105206 Kdo2-lipid_A + 0.113202 O-antigen + 0.00543356 a peptidoglycan with D,D cross-links (meso-diaminopimelate containing) + 0.179903 phosphatidylglycerol + 0.000144833 thiamin_diphosphate + 0.000144833 tetrahydrofolate + 0.000144833 methoxyneurosporene + 0.000144833 putrescine + 0.000144833 biotin + 0.000144833 coenzyme_B12 + 0.000144833 protoheme_IX + 0.000144833 ubiquinol-10 + 0.000144833 siroheme + 0.000144833 5,10-methylenetetrahydrofolate + 0.000144833 pyridoxal_5'-phosphate + 0.000144833 10-formyl-tetrahydrofolate => 0.465084 diphosphate + 4.20164 H2O + Biomass_Dshibae